Organism: Homo sapiens

## Subunits
General transcription factor IIF subunit 1 (GTF2F1, UniProt P35269). TFIIF is a general transcription initiation factor that binds to RNA polymerase II and helps to recruit it to the initiation complex in collaboration with TFIIB. It promotes transcription elongation.
Heterogeneous nuclear ribonucleoprotein U (HNRNPU, UniProt Q00839). Component of the CRD-mediated complex that promotes MYC mRNA stabilization. Binds to pre-mRNA. Has high affinity for scaffold-attached region (SAR) DNA. Binds to double- and single-stranded DNA and RNA. Plays a role in the circadian regulation of the core clock component ARNTL/BMAL1 transcription (By similarity).
DNA-directed RNA polymerase II subunit RPB1 (POLR2A, UniProt P24928), EC 2.7.7.6; 2.7.7.48. DNA-dependent RNA polymerase catalyzes the transcription of DNA into RNA using the four ribonucleoside triphosphates as substrates. Largest and catalytic component of RNA polymerase II which synthesizes mRNA precursors and many functional non-coding RNAs. Forms the polymerase active center together with the second largest subunit. Pol II is the central component of the basal RNA polymerase II transcription machinery. It is composed of mobile elements that move relative to each other. RPB1 is part of the core element with the central large cleft, the clamp element that moves to open and close the cleft and the jaws that are thought to grab the incoming DNA template. At the start of transcription, a single stranded DNA template strand of the promoter is positioned within the central active site cleft of Pol II. A bridging helix emanates from RPB1 and crosses the cleft near the catalytic site and is thought to promote translocation of Pol II by acting as a ratchet that moves the RNA-DNA hybrid through the active site by switching from straight to bent conformations at each step of nucleotide addition. During transcription elongation, Pol II moves on the template as the transcript elongates. Elongation is influenced by the phosphorylation status of the C-terminal domain (CTD) of Pol II largest subunit (RPB1), which serves as a platform for assembly of factors that regulate transcription initiation, elongation, termination and mRNA processing. Acts as a RNA-dependent RNA polymerase when associated with small delta antigen of Hepatitis delta virus, acting both as a replicate and transcriptase for the viral RNA circular genome.

Enzyme or complex: Actin-ribonucleoprotein complex (POLR2A, GTF2F1, HNRNPU)